Organism: Escherichia coli K-12 MG1655
EC: 2.1.1.193
Location: Cytoplasm (Probable)
General function: Involved in rRNA (uridine-N3-)-methyltransferase activity
Specific function: Specifically methylates the uridine in position 1498 of 16S rRNA in the fully assembled 30S ribosomal subunit

Metabolites
S-Adenosylhomocysteine

Gene Ontology
Function: catalytic activity; methyltransferase activity; transferase activity; transferase activity, transferring one-carbon groups
Process: cellular macromolecule metabolic process; macromolecule metabolic process; metabolic process; ncRNA metabolic process; RNA metabolic process; rRNA metabolic process; rRNA processing

References
PMID 17872509, PMID 16431987, PMID 9278503, PMID 6393055, PMID 16738553, PMID 8113204

Protein: Ribosomal RNA small subunit methyltransferase E (rsmE, b2946, UniProt P0AGL7); also called 16S rRNA m3U1498 methyltransferase